TINF2: pathway-derived functional interactions
Reactome functional interaction network. Organism: Homo sapiens.

TINF2 acts on [catalysis, same complex, shared input] PCNA.
TINF2 acts on and is acted on by [activation, catalysis, same complex, shared input] CTC1, STN1, TEN1.
TINF2 inhibits (-) [inhibition] POLR2A, POLR2B, POLR2C, POLR2D, POLR2E, POLR2F, POLR2G, POLR2H, POLR2I, POLR2J, POLR2K, POLR2L.
TINF2 is acted on by [activation, catalysis] ANKRD28, PPP6C, PPP6R3, WRN.
TINF2 is acted on by [activation, same complex, shared input] ATRX, DAXX.
TINF2 is acted on by [catalysis] BLM, FEN1, LIG1, PIF1.
TINF2 is functionally linked, without direction, to [catalysis, inhibition] CDK2.
TINF2 is functionally linked, without direction, to [same complex, shared input] ACD, DKC1, DNA2, GAR1, H3-3A, H3-4, H4C1, LMNA, LMNB1, NEIL3, NHP2, NOP10, POLA1, POLA2, POLD1, POLD2, POLD3, POLD4, POT1, PRIM1, PRIM2, RAD21, REC8, RFC1, RFC2, RFC3, RFC4, RFC5, RPA1, RPA2, RPA3, RTEL1, SMC1A, SMC1B, SMC3, STAG1, STAG2, STAG3, SUN1, SUN2, SYCP2, SYCP3, SYNE1, SYNE2, TERF1, TERF2, TERF2IP, TERT, WRAP53.